triflusal
Homo sapiens, Comparative Toxicogenomics Database, MeSH C016167

Interactions in context:
- triflusal inhibits the reaction [lipopolysaccharide, E. coli O26-B6 results in increased expression of PTGS2 protein] (PMID 10101034)

Effects on cell and tissue processes:
- triflusal inhibits the reaction [lipopolysaccharide, E. coli O26-B6 results in increased positive regulation of NF-kappaB transcription factor activity], in Blood, Leukocytes, Mononuclear (PMID 10101034)
- triflusal inhibits the reaction [lipopolysaccharide, E. coli O26-B6 results in increased prostaglandin production involved in inflammatory response], in Blood, Leukocytes, Mononuclear (PMID 10101034)
- triflusal inhibits the reaction [[lipopolysaccharide, E. coli O26-B6 results in increased prostaglandin production involved in inflammatory response] which results in increased secretion of Dinoprostone], in Blood, Leukocytes, Mononuclear (PMID 10101034)
